MNXR149528: R06348

Reaction: Gibberellin A5 (MNXM1364244) = Gibberellin A6 (MNXM1364248)
Not balanced or not checked.

The same reaction in each source database:
- KEGG R06348: Gibberellin A5 <=> Gibberellin A6
- ModelSEED rxn04221 (R06348): Gibberellin A5 = Gibberellin A6
